Organism: Staphylococcus aureus (strain Newman)

Member: Lipoprotein signal peptidase, gene lspA (NWMN_1107), UniProt A6QG97, EC 3.4.23.36
  Release of signal peptides from bacterial membrane prolipoproteins. Hydrolyzes -Xaa-Yaa-Zaa-|-(S,diacylglyceryl)Cys-, in which Xaa is hydrophobic (preferably Leu), and Yaa (Ala or Ser) and Zaa (Gly or Ala) have small, neutral side chains.
  Location: Cell membrane; Multi-pass membrane protein
  Evidence for the pathway: by sequence model

Pathway: lipoprotein biosynthesis (signal peptide cleavage) (protein modification) in Staphylococcus aureus (strain Newman).
